Automatic matches of the figure's words to Homo sapiens gene names (unchecked): CS, CLC, PC

Caption: Different activity states of fear-related structures during fear learning and extinction evokes a distinct pattern of synaptic activity. In control conditions, fear expression is absent and activity in the medial central nucleus (CeM) neurons is low. During the acquisition of fear conditioning, conditioned (CS) and unconditioned stimulus (US) information converges on neurons in the basolateral group (BLA), leading to potentiation of CS inputs to neurons in the BLA. In turn, CeL ‘on’ cells are activated with ultimate disinhibition of CeM output neurons and an enhanced fear response. In the consolidation phase of fear conditioning, hippocampal (HPC) and prelimbic prefrontal cortex (PLPFC) activity increases and is thought to add context dependency (HPC) as well as to increase the basolateral amygdala activity for stronger fear expression. Extinction leads to suppression of the fear response through an additional pathway that suppresses the fear circuit. PLPFC activity not only decreases, but infralimbic prefrontal cortex (ILPFC) activity increases, which is thought to directly activate intercalated neurons (ITCs). This in turn leads to feed-forward inhibition of CeM output neurons and the suppression of the fear response. Interneurons are represented as black and white circles, indicating the large variety of interneurons, whereas pyramidal cells are shown as triangles. The strength of connections is represented by the width of the connecting lines with wider lines representing stronger connections. The activity of specific neuronal types is indicated as action potential spikes next to the individual regions, with two spikes representing low activity and multiple spikes representing increased activity.
Paper: The amygdala and medial prefrontal cortex: partners in the fear circuit. Roger Marek, et al. J Physiol. 2013 May 15;591(Pt 10):2381-2391. PMC3678031, F2
Pathway figure: The amygdala and medial prefrontal cortex: partners in the fear circuit
